Seems
Organism: Homo sapiens
Source: UniProt tissue, tissue

Members (22):
ABCA4, ADAM12, AOC3, BCL2A1, BPESC1, CLDN7, CLEC4D, COPA, EFNB1, FURIN, GFPT1, MAGED1, MEST, MYOC, PKP2, POU4F3, PRUNE1, RFPL1, RFPL2, SHANK1, TBX22, TRPC1